References for The Erlin1/2 Complex (Erlin) Family (TC 8.A.195)
============================================================

Gao, X., C.G. Bonzerato, and R.J.H. Wojcikiewicz. (2022). Binding of the erlin1/2 complex to the third intralumenal loop of IPR1 triggers its ubiquitin-proteasomal degradation. J. Biol. Chem. 298: 102026. [Epub: Ahead of Print]
Huber, M.D., P.W. Vesely, K. Datta, and L. Gerace. (2013). Erlins restrict SREBP activation in the ER and regulate cellular cholesterol homeostasis. J. Cell Biol. 203: 427-436.
Whitten-Bauer, C., J. Chung, A. Gómez-Moreno, P. Gomollón-Zueco, M.D. Huber, L. Gerace, and U. Garaigorta. (2019). The Host Factor Erlin-1 is Required for Efficient Hepatitis C Virus Infection. Cells 8:.